Alcaftadine H1-Antihistamine Blood Vessel Constriction Action Pathway (SMP0175003, PW176690)

Organism: Homo sapiens
Category: Metabolite Pathway / Drug Action

Description
Alcaftadine is a H1 histamine receptor antagonist for ophthalmic use to prevent itching associated with allergic conjunctivitis. H1-antihistamines interfere with the agonist action of histamine at the H1 receptor and are administered to attenuate inflammatory process in order to treat conditions such as allergic rhinitis, allergic conjunctivitis, and urticaria. H1-antihistamines act on H1 receptors in T-cells to inhibit the immune response, in blood vessels to constrict dilated blood vessels, and in smooth muscles of lungs and intestines to relax those muscles. Allergies causes blood vessel dilation which causes swelling (edema) and fluid leakage. Alcaftadine inhibits the H1 histamine receptor on blood vessel endothelial cells. This normally activates the Gq signalling cascade which activates phospholipase C which catalyzes the production of Inositol 1,4,5-trisphosphate (IP3) and Diacylglycerol (DAG). Because of the inhibition, IP3 doesn't activate the release of calcium from the sarcoplasmic reticulum, and DAG doesn't activate the release of calcium into the cytosol of the endothelial cell. This causes a low concentration of calcium in the cytosol, and it, therefore, cannot bind to calmodulin. Calcium bound calmodulin is required for the activation of the calmodulin-binding domain of nitric oxide synthase. The inhibition of nitric oxide synthesis prevents the activation of myosin light chain phosphatase. This causes an accumulation of myosin light chain-phosphate which causes the muscle to contract and the blood vessel to constrict, decreasing the swelling and fluid leakage from the blood vessels caused by allergens.

Proteins
Protein kinase C alpha type (PRKCA, P17252); Histamine H1 receptor (HRH1, P35367); Nitric oxide synthase, endothelial (NOS3, P29474); Voltage-dependent P/Q-type calcium channel subunit alpha-1A (CACNA1A, O00555); Voltage-dependent L-type calcium channel subunit beta-1 (CACNB1, Q02641); Voltage-dependent calcium channel subunit alpha-2/delta-2 (CACNA2D2, Q9NY47); Inositol 1,4,5-trisphosphate receptor type 1 (ITPR1, Q14643); Myosin light chain 3 (MYL3, P08590); Calmodulin-1 (CALM1, P0DP23); Myosin light chain kinase, smooth muscle (MYLK, Q15746); Phospholipase; Calmodulin

Genes in the diagram
GNAQ, PLCB1, PPP1CB

Compounds and other labels in the diagram
Activation; Alcaftadine; Calcium; Citrulline; diacylglycerol; FAD; Flavin Mononucleotide; Histamine; Hydrogen Ion; Inhibition; Inositol 1,4,5-trisphosphate; L-Arginine; Magnesium; Manganese; NADP; NADPH; Nitric oxide; Oxygen; Phosphatidylinositol 4,5-bisphosphate; Protein; Tetrahydrobiopterin; Water

References
PMID 22035879, PMID 7913608, PMID 2174351, PMID 11752352, PMID 2890562, PMID 6701456, PMID 6387510, PMID 1678430, PMID 4074605, PMID 29126136, PMID 6385987, PMID 7925473, PMID 12508121, PMID 3417683, PMID 3357795, PMID 2789520